eNOS-HSP90-AKT complex, VEGF induced

Organism: Homo sapiens

Subunits
RAC-alpha serine/threonine-protein kinase (AKT1, UniProt P31749), EC 2.7.11.1. AKT1 is one of 3 closely related serine/threonine-protein kinases (AKT1, AKT2 and AKT3) called the AKT kinase, and which regulate many processes including metabolism, proliferation, cell survival, growth and angiogenesis. This is mediated through serine and/or threonine phosphorylation of a range of downstream substrates. Over 100 substrate candidates have been reported so far, but for most of them, no isoform specificity has been reported. AKT is responsible of the regulation of glucose uptake by mediating insulin-induced translocation of the SLC2A4/GLUT4 glucose transporter to the cell surface. Phosphorylation of PTPN1 at 'Ser-50' negatively modulates its phosphatase activity preventing dephosphorylation of the insulin receptor and the attenuation of insulin signaling. Phosphorylation of TBC1D4 triggers the binding of this effector to inhibitory 14-3-3 proteins, which is required for insulin-stimulated glucose transport. AKT regulates also the storage of glucose in the form of glycogen by phosphorylating GSK3A at 'Ser-21' and GSK3B at 'Ser-9', resulting in inhibition of its kinase activity. Phosphorylation of GSK3 isoforms by AKT is also thought to be one mechanism by which cell proliferation is driven. AKT regulates also cell survival via the phosphorylation of MAP3K5 (apoptosis signal-related kinase). Phosphorylation of 'Ser-83' decreases MAP3K5 kinase activity stimulated by oxidative stress and thereby prevents apoptosis. AKT mediates insulin-stimulated protein synthesis by phosphorylating TSC2 at 'Ser-939' and 'Thr-1462', thereby activating mTORC1 signaling and leading to both phosphorylation of 4E-BP1 and in activation of RPS6KB1. AKT is involved in the phosphorylation of members of the FOXO factors (Forkhead family of transcription factors), leading to binding of 14-3-3 proteins and cytoplasmic localization. In particular, FOXO1 is phosphorylated at 'Thr-24', 'Ser-256' and 'Ser-319'. FOXO3 and FOXO4 are phosphorylated on equivalent sites. AKT has an important role in the regulation of NF-kappa-B-dependent gene transcription and positively regulates the activity of CREB1 (cyclic AMP (cAMP)-response element binding protein). The phosphorylation of CREB1 induces the binding of accessory proteins that are necessary for the transcription of pro-survival genes such as BCL2 and MCL1. AKT phosphorylates 'Ser-454' on ATP citrate lyase (ACLY), thereby potentially regulating ACLY activity and fatty acid synthesis. Activates the 3B isoform of cyclic nucleotide phosphodiesterase (PDE3B) via phosphorylation of 'Ser-273', resulting in reduced cyclic AMP levels and inhibition of lipolysis. Phosphorylates PIKFYVE on 'Ser-318', which results in increased PI(3)P-5 activity. The Rho GTPase-activating protein DLC1 is another substrate and its phosphorylation is implicated in the regulation cell proliferation and cell growth. AKT plays a role as key modulator of the AKT-mTOR signaling pathway controlling the tempo of the process of newborn neurons integration during adult neurogenesis, including correct neuron positioning, dendritic development and synapse formation. Signals downstream of phosphatidylinositol 3-kinase (PI(3)K) to mediate the effects of various growth factors such as platelet-derived growth factor (PDGF), epidermal growth factor (EGF), insulin and insulin-like growth factor I (IGF-I). AKT mediates the antiapoptotic effects of IGF-I. Essential for the SPATA13-mediated regulation of cell migration and adhesion assembly and disassembly. May be involved in the regulation of the placental development. Phosphorylates STK4/MST1 at 'Thr-120' and 'Thr-387' leading to inhibition of its: kinase activity, nuclear translocation, autophosphorylation and ability to phosphorylate FOXO3. Phosphorylates STK3/MST2 at 'Thr-117' and 'Thr-384' leading to inhibition of its: cleavage, kinase activity, autophosphorylation at Thr-180, binding to RASSF1 and nuclear translocation. Phosphorylates SRPK2 and enhances its kinase activity towards SRSF2 and ACIN1 and promotes its nuclear translocation. Phosphorylates RAF1 at 'Ser-259' and negatively regulates its activity. Phosphorylation of BAD stimulates its pro-apoptotic activity. Phosphorylates KAT6A at 'Thr-369' and this phosphorylation inhibits the interaction of KAT6A with PML and negatively regulates its acetylation activity towards p53/TP53.
Heat shock protein HSP 90-alpha (HSP90AA1, UniProt P07900). Molecular chaperone that promotes the maturation, structural maintenance and proper regulation of specific target proteins involved for instance in cell cycle control and signal transduction. Undergoes a functional cycle that is linked to its ATPase activity which is essential for its chaperone activity. This cycle probably induces conformational changes in the client proteins, thereby causing their activation. Interacts dynamically with various co-chaperones that modulate its substrate recognition, ATPase cycle and chaperone function (PubMed:11274138, PubMed:15577939, PubMed:15937123, PubMed:27353360, PubMed:29127155). Engages with a range of client protein classes via its interaction with various co-chaperone proteins or complexes, that act as adapters, simultaneously able to interact with the specific client and the central chaperone itself (PubMed:29127155). Recruitment of ATP and co-chaperone followed by client protein forms a functional chaperone. After the completion of the chaperoning process, properly folded client protein and co-chaperone leave HSP90 in an ADP-bound partially open conformation and finally, ADP is released from HSP90 which acquires an open conformation for the next cycle (PubMed:27295069, PubMed:26991466). Apart from its chaperone activity, it also plays a role in the regulation of the transcription machinery. HSP90 and its co-chaperones modulate transcription at least at three different levels (PubMed:25973397). In the first place, they alter the steady-state levels of certain transcription factors in response to various physiological cues(PubMed:25973397). Second, they modulate the activity of certain epigenetic modifiers, such as histone deacetylases or DNA methyl transferases, and thereby respond to the change in the environment (PubMed:25973397). Third, they participate in the eviction of histones from the promoter region of certain genes and thereby turn on gene expression (PubMed:25973397). Binds bacterial lipopolysaccharide (LPS) and mediates LPS-induced inflammatory response, including TNF secretion by monocytes (PubMed:11276205). Antagonizes STUB1-mediated inhibition of TGF-beta signaling via inhibition of STUB1-mediated SMAD3 ubiquitination and degradation (PubMed:24613385).
Nitric oxide synthase, endothelial (NOS3, UniProt P29474), EC 1.14.13.39. Produces nitric oxide (NO) which is implicated in vascular smooth muscle relaxation through a cGMP-mediated signal transduction pathway. NO mediates vascular endothelial growth factor (VEGF)-induced angiogenesis in coronary vessels and promotes blood clotting through the activation of platelets. Isoform eNOS13C: Lacks eNOS activity, dominant-negative form that may down-regulate eNOS activity by forming heterodimers with isoform 1.